Signaling Enzymes and Ion Channels Being Modulated by the Actin Cytoskeleton at the Plasma Membrane
Signaling Enzymes and Ion Channels Being Modulated by the Actin Cytoskeleton at the Plasma Membrane. Filip Vasilev, et al. Int J Mol Sci. 2021 Oct;22(19):10366. PMC8508623, F1

Modulation of the Ca2+ signal transduction by the actin cytoskeleton in the cells of immune response. Artificially altered actin dynamics during cell activation either enhances or represses Ca2+signaling through the PLC/InsP3pathway. (A) Exposure of T-lymphocytes to anti-CD3 antibody triggers T-Cell Receptor activation that leads to a cascade of downstream phosphorylation reactions that activates enzymes like PLC-γ1, ZAP-70 (Zeta-chain-associated protein kinase 70), PTKs as well as adaptor proteins such as LAT, Slp76, and Gads. Interference with the actin dynamics by use of Rac overexpression or Latrunculin-A (LAT-A) reduces phosphorylation of these enzymes, and thereby inhibits the PLC-γ1 activity and cytokine secretion. (B) Upon binding to antigen-IgE, the FcεRI receptor on the surface of a mast cell is phosphorylated and recruits more Lyn kinase to activate Syk kinase, which in turn stimulates PLC-γ to produce InsP3 and thereby release intracellular Ca2+ and trigger degranulation. If the concomitantly occurring actin polymerization is prevented by actin drugs LAT-A or Cytochalasin-D (CYT-D), the activation of PLCγ is even more enhanced. (C) Binding of thrombin to the integrin receptor (αIIbβ3) on the plasma membrane leads to enhanced polymerization of actin, which is accompanied by the translocation of PLCβ3 and other proteins. The resulting Ca2+ signal induces platelet aggregation. When the responsive actin polymerization is inhibited by CYT-D or fibrinogen antagonist tetra-peptide (RGDS), the extent of PLCγ activation and platelet aggregation is severely compromised. Note: The T-shaped red bars near the curved arrows denote inhibition.

Candidate Homo sapiens genes, from OCR of the figure and alias matching: INSR, LYN, SYK
